CPDQT-14 (cpd29742) in ModelSEED biochemistry

Formed in:
- O2 + CPDQT-15 <=> CPDQT-14 (rxn31062)
Consumed in:
- S-Adenosyl-L-methionine + CPDQT-14 <=> S-Adenosyl-homocysteine + CPDQT-13 (rxn31061)